Iodocyanopindolol
Homo sapiens, Comparative Toxicogenomics Database, MeSH D020120

Iodocyanopindolol binds to protein:
- ADRB1, ADRB2 (PMID 10344530)

Interactions in context:
- Albuterol inhibits the reaction [Iodocyanopindolol binds to ADRB1 protein] (PMID 8096834)
- CGP 20712A inhibits the reaction [Iodocyanopindolol binds to ADRB1 protein] (PMID 10344530)
- Dobutamine inhibits the reaction [Iodocyanopindolol binds to ADRB1 protein] (PMID 8096834)
- Epinephrine inhibits the reaction [Iodocyanopindolol binds to ADRB1 protein] (PMID 8096834)
- ICI 89406 inhibits the reaction [Iodocyanopindolol binds to ADRB1 protein] (PMID 8096834)
- Isoproterenol inhibits the reaction [Iodocyanopindolol binds to ADRB1 protein] (PMID 8096834)
- Norepinephrine inhibits the reaction [Iodocyanopindolol binds to ADRB1 protein] (PMID 8096834)
- soterenol inhibits the reaction [Iodocyanopindolol binds to ADRB1 protein] (PMID 8096834)
- Terbutaline inhibits the reaction [Iodocyanopindolol binds to ADRB1 protein] (PMID 8096834)
- ICI 118551 inhibits the reaction [Iodocyanopindolol binds to ADRB2 protein] (PMID 10344530)
